Curated chemical-gene interactions, Comparative Toxicogenomics Database
Organism: Homo sapiens

Interactions in context:
- [CYP3A4 protein results in increased hydroxylation of Testosterone] which results in increased chemical synthesis of the compound (PMID 28238727)
- Ketoconazole inhibits the reaction [[CYP3A4 protein results in increased hydroxylation of Testosterone] which results in increased chemical synthesis of the compound] (PMID 28238727)

Compound: Hydroxytestosterones (MeSH D006915)
